MNXR179231: fluoroquinolone diffusion

Reaction: fluoroquinolone deriv [side 1] = fluoroquinolone deriv [side 2]
Mass and charge balanced. Transport between compartments.
Compounds:
- fluoroquinolone deriv (MNXM512105; seedM:cpd29714)

The same reaction in each source database:
- ModelSEED rxn30483 (fluoroquinolone diffusion; FLQNt2): fluoroquinolone deriv [outside] = fluoroquinolone deriv [inside]
